nitrate reduction IX (dissimilatory)

Organisms with evidence: Escherichia coli str. K-12 substr. MG1655
Source: MetaCyc

Reactions in order:
1. a menaquinone [out] + sn-glycerol 3-phosphate => a menaquinol [out] + glycerone phosphate (EC 1.1.5.3; RXN-15740)
   enzyme: glycerol-3-phosphate dehydrogenase, anaerobic [Escherichia coli], encoded by glpA (b2241) + glpB (b2242) + glpC (b2243); cofactors: a [FeS] iron-sulfur cluster, FAD, FMN; inhibited by 5,5'-dithio-bis-2-nitrobenzoate, p-chloromercuriphenylsulfonate; located in cytosol, inner membrane (sensu Gram-negative Bacteria)
2. nitrate + 2 H+ + a menaquinol => nitrite + H2O + a menaquinone + 2 H+ [out] (EC 1.7.5.1; RXN0-3501)
   enzyme: nitrate reductase [Escherichia coli], encoded by narY (b1467) + narZ (b1468) + narV (b1465); cofactors: bis(guanylyl molybdopterin) cofactor, an iron-sulfur cluster; inhibited by potassium cyanide, azide, 2-n-heptyl-4-hydroxyquinoline-N-oxide, p-chloromercuribenzoate; located in cytosol, inner membrane (sensu Gram-negative Bacteria)
   enzyme: menaquinol:nitrate oxidoreductase [Escherichia coli], encoded by narG (b1224) + narH (b1225) + narI (b1227); cofactors: a [3Fe-4S] iron-sulfur cluster, bis(guanylyl molybdopterin) cofactor, a [4Fe-4S] iron-sulfur cluster; inhibited by hydrogen cyanide, 2-n-heptyl-4-hydroxyquinoline-N-oxide, azide (competitive), stigmatellin; located in inner membrane (sensu Gram-negative Bacteria)

Genes (9): glpA, glpB, glpC, narY, narZ, narV, narG, narH, narI

Identifier: PWY0-1581
Synonyms: glycerol-3-phosphate to nitrate electron transfer
Pathway class: Anaerobic Respiration; Electron Transfer Chains; Nitrate Reduction
Expected taxonomic range: Bacteria; Archaea
